Equation: 3-hydroxy-4-methylanthranilyl-[aryl-carrier protein] + NADH + O2 + H(+) = 3,5-dihydroxy-4-methylanthranilyl-[aryl-carrier protein] + NAD(+) + H2O
Participants:
- 3-hydroxy-4-methylanthranilyl-[aryl-carrier protein]: GENERIC:12474; reactive part O-[S-3-hydroxy-4-methylanthranilyl]serine residue (CHEBI:131912)
- NADH [NADH(2−)]: CHEBI:57945; formula C21H27N7O14P2, charge -2; SMILES NC(=O)C1=CN([C@@H]2O[C@H](COP(=O)([O-])OP(=O)([O-])OC[C@H]3O[C@@H](n4cnc5c(N)ncnc54)[C@H](O)[C@@H]3O)[C@@H](O)[C@H]2O)C=CC1
- O2 [dioxygen]: CHEBI:15379; formula O2, charge 0; SMILES O=O
- H(+) [hydron]: CHEBI:15378; formula H, charge 1; SMILES [H+]
- 3,5-dihydroxy-4-methylanthranilyl-[aryl-carrier protein]: GENERIC:12475; reactive part O-[S-3,5-dihydroxy-4-methylanthranilyl]serine residue (CHEBI:131913)
- NAD(+) [NAD(1−)]: CHEBI:57540; formula C21H26N7O14P2, charge -1; SMILES NC(=O)c1ccc[n+]([C@@H]2O[C@H](COP(=O)([O-])OP(=O)([O-])OC[C@H]3O[C@@H](n4cnc5c(N)ncnc54)[C@H](O)[C@@H]3O)[C@@H](O)[C@H]2O)c1
- H2O [water]: CHEBI:15377; formula H2O, charge 0; SMILES O
Reaction SMILES (left to right): *N[C@@H](COP(=O)([O-])OCC(C)(C)[C@@H](O)C(=O)NCCC(=O)NCCSC(=O)C1=C(N)C(O)=C(C)C=C1)C(*)=O.NC(=O)C1=CN([C@@H]2O[C@H](COP(=O)([O-])OP(=O)([O-])OC[C@H]3O[C@@H](N4C=NC5=C4N=CN=C5N)[C@H](O)[C@@H]3O)[C@@H](O)[C@H]2O)C=CC1.O=O.[H+]>>*N[C@@H](COP(=O)([O-])OCC(C)(C)[C@@H](O)C(=O)NCCC(=O)NCCSC(=O)C1=C(N)C(O)=C(C)C(O)=C1)C(*)=O.NC(=O)C1=CC=C[N+]([C@@H]2O[C@H](COP(=O)([O-])OP(=O)([O-])OC[C@H]3O[C@@H](N4C=NC5=C4N=CN=C5N)[C@H](O)[C@@H]3O)[C@@H](O)[C@H]2O)=C1.[H]O[H]
Status: approved, chemically balanced.

Enzymes curated in Swiss-Prot (1 proteins, 1 organisms):
- Streptosporangium sibiricum: sibG (C0LTM1; experimental; PMID:21612226)

Literature: PMID:21612226

Enzyme classification: EC 1.14.13.223, 3-hydroxy-4-methyl-anthranilyl-[aryl-carrier protein] 5-monooxygenase
Cross-references: MetaCyc RXN-17497; KEGG R11424
Rhea entry RHEA:49716.
